Caption: There is compelling evidence that disruption of host cell cycle checkpoint control by HPV-16 E7 promotes numerical and structural chromosomal instability through disruption of centrosome duplication control and altered DNA replication dynamics, respectively. Activation of the Fanconi Anemia (FA) pathway by HPV-16 E7 can have different outcomes depending on the presence of a functional FA pathway (see text for details). HPV-16 E7 has been shown to facilitate entry into mitosis by inducing accelerated claspin degradation. Whereas the exact fate of altered metaphase cells in the context of HPV-16 E7 remains to be determined, it is clear that the ability of HPV-16 E6 to attenuate p53-mediated host cell responses contributes ultimately to host cell viability and continued proliferation.
Paper: Genomic Instability and Cancer: Lessons Learned from Human Papillomaviruses. Nina Korzeniewski, et al. Cancer Lett. ;305(2):113-122. PMC3046211, F3
Pathway figure: Genomic Instability and Cancer: Lessons Learned from Human Papillomaviruses
